Pathway: galactose metabolism
Organism: Lodderomyces parapsilosis (Yeast) (Candida parapsilosis)

Class: Carbohydrate metabolism

Member: Galactokinase, gene GAL1, UniProt O42821, EC 2.7.1.6
  alpha-D-galactose + ATP => alpha-D-galactose 1-phosphate + ADP + H(+) [RHEA:13553]
  Function: Galactokinase is a key enzyme in the galactose metabolism where it catalyzes the conversion of alpha-D-galactose to galactose 1-phosphate (By similarity). Can also induce the transcription of the gal genes in response to the organism being challenged with galactose as the sole source of carbon (By similarity).
  Evidence for the pathway: by similarity
